PANoptosis in hepatocellular carcinoma
PANoptosis in hepatocellular carcinoma: Underlying mechanisms. Meng-Jia Li, et al. World J Hepatol. 2025 Nov 27;17(11). PMC12683381, F2

Role of PANoptosis in hepatocellular carcinoma. Mechanisms of PANoptosis in hepatocellular carcinoma. Factors that inhibit the hepatocellular carcinoma (HCC) process are covered in green, like hepatitis B virus X (HBx) protein. Factors that can promote the HCC process are covered in red. Triple motif protein 21 (TRIM21) and caspase-8 exhibit both positive and negative regulatory mechanisms in HCC. Through positive regulation, TRIM21 can inhibit tumor suppression by inhibiting the p62 sequestosome 1-kelch-like ECH-associated protein 1-nuclear factor (erythroid-derived 2)-like 2 (p62-Keap1-Nrf2) antioxidant pathway. In contrast, its negative regulation involves two inhibitory pathways, receptor-interacting serine/threonine kinase 1 and vacuolar protein sorting 72 (VPS72), which suppress HCC progression. Caspase-8, while enhancing the tumor-suppressive activity of caspase-3, can also promote HCC development through interactions with Fas-associated protein with death domain (FADD) and receptor-interacting serine/threonine kinase 1 (RIPK1). AIM2: Absent in melanoma 2; NLRP3: NLR family pyrin domain containing 3; ZBP1: Z-DNA binding protein 1

Candidate Homo sapiens genes, from OCR of the figure and alias matching: RIPK1, FADD, ZBP1, VPS72, NLRP3, TRIM21, AIM2
